Reaction: N-terminal N(alpha)-acetyl-L-alanyl-[protein] (MNXM1090519) + CoA (MNXM727276) = N-terminal L-alanyl-[protein] (MNXM1090520) + acetyl-CoA (MNXM1104266)
Not balanced or not checked.

The same reaction in each source database:
- Rhea: N-terminal L-alanyl-[protein] + acetyl-CoA = N-terminal N(alpha)-acetyl-L-alanyl-[protein] + CoA + H(+)

Names: N-terminal amino-acid N(alpha)-acetyltransferase NatA
EC numbers: 2.3.1.255 (N-terminal amino-acid N(alpha)-acetyltransferase NatA)
Source identifiers: Rhea 50500
MetaNetX MNXR169517
